chicanine
Rattus norvegicus, Comparative Toxicogenomics Database, MeSH C000592349

Interactions in context:
- chicanine inhibits the reaction [Ovalbumin results in increased expression of AKT2 protein] (PMID 35982617)
- chicanine inhibits the reaction [Ovalbumin results in increased expression of IL33 protein] (PMID 35982617)
- chicanine inhibits the reaction [Ovalbumin results in increased expression of IL4 protein] (PMID 35982617)
- chicanine inhibits the reaction [Ovalbumin results in increased expression of IL5 protein] (PMID 35982617)
- chicanine inhibits the reaction [Ovalbumin results in increased expression of MAP2K2 protein] (PMID 35982617)
- chicanine inhibits the reaction [Ovalbumin results in increased expression of MAPK1 protein] (PMID 35982617)
- chicanine inhibits the reaction [Ovalbumin results in increased expression of MAPK14 protein] (PMID 35982617)

Effects on cell and tissue processes:
- chicanine inhibits the reaction [Ovalbumin results in increased leukocyte migration involved in inflammatory response], in Lung (PMID 35982617)
